Left side:
- N-(dodecanoyl)-sphing-4-enine-1-phosphocholine [N-lauroylsphingosine-1-phosphocholine]: CHEBI:137334; formula C35H71N2O6P, charge 0; SMILES CCCCCCCCCCCCC/C=C/[C@@H](O)[C@H](COP(=O)([O-])OCC[N+](C)(C)C)NC(=O)CCCCCCCCCCC
Right side:
- N-dodecanoyl-sphing-4-enine-1,3-cyclic phosphate [N-lauroyl-sphingosine-1,3-cyclophosphate(1−)]: CHEBI:143884; formula C30H57NO5P, charge -1; SMILES CCCCCCCCCCCCC/C=C/[C@H]1OP(=O)([O-])OC[C@@H]1NC(=O)CCCCCCCCCCC
- choline: CHEBI:15354; formula C5H14NO, charge 1; SMILES C[N+](C)(C)CCO
Reaction SMILES (left to right): CCCCCCCCCCCCC/C=C/[C@@H](O)[C@H](COP(=O)([O-])OCC[N+](C)(C)C)NC(=O)CCCCCCCCCCC>>CCCCCCCCCCCCC/C=C/[C@H]1OP(=O)([O-])OC[C@@H]1NC(=O)CCCCCCCCCCC.C[N+](C)(C)CCO
Status: approved, chemically balanced.

Enzymes curated in Swiss-Prot (2 proteins, 1 organisms):
- Loxosceles arizonica (Arizona brown spider): Dermonecrotic toxin LarSicTox-betaID1 (A0A0D4WTV1; experimental; PMID:25752604); Dermonecrotic toxin LarSicTox-alphaIB2bi (Q4ZFU2; experimental; PMID:25752604)

Literature: PMID:25752604

These participants make up RHEA:60636: N-(dodecanoyl)-sphing-4-enine-1-phosphocholine = N-dodecanoyl-sphing-4-enine-1,3-cyclic phosphate + choline
Specific form of: an N-(acyl)-sphingosylphosphocholine = an N-(acyl)-sphingosyl-1,3-cyclic phosphate + choline (RHEA:60652)
